Relations of Homo sapiens 2-methylcitrate(3-) in Recon X, through Pathway Commons
The pairs below are inferred automatically from reactions and complexes. Any citations are for those, not for the pair itself.

2-methylcitrate(3-) is produced from Oxaloacetate [PMID 426765, 4507604]; propionyl-CoA(4-) [PMID 426765, 4507604].